Pathways of autophagy induction by hypoxia and mutant RAS
Autophagy in pancreatic cancer pathogenesis and treatment. Rui Kang, et al. Am J Cancer Res. 2012;2(4):383-396. PMC3410583, F3

Pathways of autophagy induction by hypoxia and mutant RAS. (A) During hypoxia, autophagy is activated by sensors that detect low oxygen, unfolded proteins, and energy depletion. Low oxygen induces autophagy involving the HIF1α-mediated up-regulation of BNIP3 and BNIP3L. They compete with Bcl-2 for interaction with Beclin 1, and orient Beclin 1 to autophagosomes. AMPK is a major regulator of energy homeostasis. The kinase is sensitive to the AMP/ATP ratio: binding of AMP activates AMPK and induces phosphorylation by the tumor suppressor LKB1. Activation of AMPK inhibits mTOR-dependent signaling. Inhibition of mTOR induces autophagy. In addition, autophagy may be induced during hypoxia as a result of signals generated by the PERK-ATF4 mediated unfolded protein response in the endoplasmic reticulum. (B) The induction of autophagy by oncogenes such as mutant Ras is importance in tumorigenesis. Ras mutant activates the ROS-dependent JNK signaling pathway and upregulates the Atg5 gene to induce autophagy. Under certain circumstances, Ras mutant activates the MEK/ERK signaling pathway and upregulates the Beclin1 gene to induce autophagic cell death.

Automatic matches of the figure's words to Homo sapiens gene names (unchecked): HIF1A, BNIP3, BNIP3L, ATG5, ATG7, MTOR, ATF4
